Smim40 PMID:26048247
Organism: Mus musculus
Type: Gene Ontology causal activity model

Activities:
1. activity of Platr14 [mutant phenotype: PMID 26048247]
   occurs in: nucleus [PMID 26048247]
   is causally upstream of or within gene expression [mutant phenotype: PMID 26048247]
2. activity of Firre [mutant phenotype: PMID 26048247]
   occurs in: nucleoplasm [PMID 26048247]
   part of: gene expression [PMID 26048247]
Other statements:
- Smim40 (active in nucleus) [direct assay: PMID 26048247]

Gene products: Firre, Platr14, Smim40